Pathway: glycine biosynthesis
Organism: Mycobacterium bovis (strain ATCC BAA-935 / AF2122/97)

Class: Amino-acid biosynthesis

Sub-pathway: glycine from L-serine
Step 1 of 1: Serine hydroxymethyltransferase 1, gene glyA1 (BQ2027_MB1123), UniProt P59953, EC 2.1.2.1
  (6R)-5,10-methylene-5,6,7,8-tetrahydrofolate + glycine + H2O = (6S)-5,6,7,8-tetrahydrofolate + L-serine [RHEA:15481]
  Cofactors: pyridoxal 5'-phosphate
  Location: Cytoplasm
  Evidence for the pathway: by sequence model
Step 1 of 1: Serine hydroxymethyltransferase 2, gene glyA2 (BQ2027_MB0071C), UniProt Q7U2X3, EC 2.1.2.1
  (6R)-5,10-methylene-5,6,7,8-tetrahydrofolate + glycine + H2O = (6S)-5,6,7,8-tetrahydrofolate + L-serine [RHEA:15481]
  Cofactors: pyridoxal 5'-phosphate
  Location: Cytoplasm
  Evidence for the pathway: by sequence model
